# DTX1
Organism: Homo sapiens
Identifier: Q86Y01
Protein name: E3 ubiquitin-protein ligase DTX1

Regulation collected from pathway and interaction resources:
NOTCH1 (Neurogenic locus notch homolog protein 1) activates DTX1 [BioGRID, Cui2007, HINT, HPRD, NetPath, SPIKE, Wang; PMID 20208568, 11226752, 17573339, 11564735]
ITCH (E3 ubiquitin-protein ligase Itchy homolog) inhibits DTX1 [HINT, HPRD, SIGNOR, SPIKE; PMID 17028573, 18628966]
BIRC6+RPS27A complex activates DTX1 [SIGNOR; PMID 34199813]
BIRC6+UBA52 complex activates DTX1 [SIGNOR; PMID 34199813]
BIRC6+UBB complex activates DTX1 [SIGNOR; PMID 34199813]
BIRC6+UBC complex activates DTX1 [SIGNOR; PMID 34199813]
NOTCH2 (Neurogenic locus notch homolog protein 2) activates DTX1 [HPRD, Wang; PMID 9244302]
RPS27A+UBE2A complex activates DTX1 [SIGNOR; PMID 34199813]
RPS27A+UBE2B complex activates DTX1 [SIGNOR; PMID 34199813]
RPS27A+UBE2C complex activates DTX1 [SIGNOR; PMID 34199813]
RPS27A+UBE2D1 complex activates DTX1 [SIGNOR; PMID 34199813]
RPS27A+UBE2D2 complex activates DTX1 [SIGNOR; PMID 34199813]
RPS27A+UBE2D3 complex activates DTX1 [SIGNOR; PMID 34199813]
RPS27A+UBE2D4 complex activates DTX1 [SIGNOR; PMID 34199813]
RPS27A+UBE2E1 complex activates DTX1 [SIGNOR; PMID 34199813]
RPS27A+UBE2E2 complex activates DTX1 [SIGNOR; PMID 34199813]
RPS27A+UBE2E3 complex activates DTX1 [SIGNOR; PMID 34199813]
RPS27A+UBE2G1 complex activates DTX1 [SIGNOR; PMID 34199813]
RPS27A+UBE2G2 complex activates DTX1 [SIGNOR; PMID 34199813]
RPS27A+UBE2H complex activates DTX1 [SIGNOR; PMID 34199813]
RPS27A+UBE2I complex activates DTX1 [SIGNOR; PMID 34199813]
RPS27A+UBE2J1 complex activates DTX1 [SIGNOR; PMID 34199813]
RPS27A+UBE2J2 complex activates DTX1 [SIGNOR; PMID 34199813]
RPS27A+UBE2K complex activates DTX1 [SIGNOR; PMID 34199813]
RPS27A+UBE2L3 complex activates DTX1 [SIGNOR; PMID 34199813]
RPS27A+UBE2L5 complex activates DTX1 [SIGNOR; PMID 34199813]
RPS27A+UBE2L6 complex activates DTX1 [SIGNOR; PMID 34199813]
RPS27A+UBE2M complex activates DTX1 [SIGNOR; PMID 34199813]
RPS27A+UBE2N complex activates DTX1 [SIGNOR; PMID 34199813]
RPS27A+UBE2NL complex activates DTX1 [SIGNOR; PMID 34199813]
RPS27A+UBE2Q1 complex activates DTX1 [SIGNOR; PMID 34199813]
RPS27A+UBE2Q2 complex activates DTX1 [SIGNOR; PMID 34199813]
RPS27A+UBE2R2 complex activates DTX1 [SIGNOR; PMID 34199813]
RPS27A+UBE2S complex activates DTX1 [SIGNOR; PMID 34199813]
RPS27A+UBE2T complex activates DTX1 [SIGNOR; PMID 34199813]
RPS27A+UBE2U complex activates DTX1 [SIGNOR; PMID 34199813]
RPS27A+UBE2V1 complex activates DTX1 [SIGNOR; PMID 34199813]
RPS27A+UBE2V2 complex activates DTX1 [SIGNOR; PMID 34199813]
RPS27A+UBE2W complex activates DTX1 [SIGNOR; PMID 34199813]
RPS27A+UBE2Z complex activates DTX1 [SIGNOR; PMID 34199813]
UBA52+UBE2A complex activates DTX1 [SIGNOR; PMID 34199813]
UBA52+UBE2B complex activates DTX1 [SIGNOR; PMID 34199813]
UBA52+UBE2C complex activates DTX1 [SIGNOR; PMID 34199813]
UBA52+UBE2D1 complex activates DTX1 [SIGNOR; PMID 34199813]
UBA52+UBE2D2 complex activates DTX1 [SIGNOR; PMID 34199813]
UBA52+UBE2D3 complex activates DTX1 [SIGNOR; PMID 34199813]
UBA52+UBE2D4 complex activates DTX1 [SIGNOR; PMID 34199813]
UBA52+UBE2E1 complex activates DTX1 [SIGNOR; PMID 34199813]
UBA52+UBE2E2 complex activates DTX1 [SIGNOR; PMID 34199813]
UBA52+UBE2E3 complex activates DTX1 [SIGNOR; PMID 34199813]
UBA52+UBE2G1 complex activates DTX1 [SIGNOR; PMID 34199813]
UBA52+UBE2G2 complex activates DTX1 [SIGNOR; PMID 34199813]
UBA52+UBE2H complex activates DTX1 [SIGNOR; PMID 34199813]
UBA52+UBE2I complex activates DTX1 [SIGNOR; PMID 34199813]
UBA52+UBE2J1 complex activates DTX1 [SIGNOR; PMID 34199813]
UBA52+UBE2J2 complex activates DTX1 [SIGNOR; PMID 34199813]
UBA52+UBE2K complex activates DTX1 [SIGNOR; PMID 34199813]
UBA52+UBE2L3 complex activates DTX1 [SIGNOR; PMID 34199813]
UBA52+UBE2L5 complex activates DTX1 [SIGNOR; PMID 34199813]
UBA52+UBE2L6 complex activates DTX1 [SIGNOR; PMID 34199813]
UBA52+UBE2M complex activates DTX1 [SIGNOR; PMID 34199813]
UBA52+UBE2N complex activates DTX1 [SIGNOR; PMID 34199813]
UBA52+UBE2NL complex activates DTX1 [SIGNOR; PMID 34199813]
UBA52+UBE2Q1 complex activates DTX1 [SIGNOR; PMID 34199813]
UBA52+UBE2Q2 complex activates DTX1 [SIGNOR; PMID 34199813]
UBA52+UBE2R2 complex activates DTX1 [SIGNOR; PMID 34199813]
UBA52+UBE2S complex activates DTX1 [SIGNOR; PMID 34199813]
UBA52+UBE2T complex activates DTX1 [SIGNOR; PMID 34199813]
UBA52+UBE2U complex activates DTX1 [SIGNOR; PMID 34199813]
UBA52+UBE2V1 complex activates DTX1 [SIGNOR; PMID 34199813]
UBA52+UBE2V2 complex activates DTX1 [SIGNOR; PMID 34199813]
UBA52+UBE2W complex activates DTX1 [SIGNOR; PMID 34199813]
UBA52+UBE2Z complex activates DTX1 [SIGNOR; PMID 34199813]
UBB+UBE2A complex activates DTX1 [SIGNOR; PMID 34199813]
UBB+UBE2B complex activates DTX1 [SIGNOR; PMID 34199813]
UBB+UBE2C complex activates DTX1 [SIGNOR; PMID 34199813]
UBB+UBE2D1 complex activates DTX1 [SIGNOR; PMID 34199813]
UBB+UBE2D2 complex activates DTX1 [SIGNOR; PMID 34199813]
UBB+UBE2D3 complex activates DTX1 [SIGNOR; PMID 34199813]
UBB+UBE2D4 complex activates DTX1 [SIGNOR; PMID 34199813]
UBB+UBE2E1 complex activates DTX1 [SIGNOR; PMID 34199813]
UBB+UBE2E2 complex activates DTX1 [SIGNOR; PMID 34199813]
UBB+UBE2E3 complex activates DTX1 [SIGNOR; PMID 34199813]
UBB+UBE2G1 complex activates DTX1 [SIGNOR; PMID 34199813]
UBB+UBE2G2 complex activates DTX1 [SIGNOR; PMID 34199813]
UBB+UBE2H complex activates DTX1 [SIGNOR; PMID 34199813]
UBB+UBE2I complex activates DTX1 [SIGNOR; PMID 34199813]
UBB+UBE2J1 complex activates DTX1 [SIGNOR; PMID 34199813]
UBB+UBE2J2 complex activates DTX1 [SIGNOR; PMID 34199813]
UBB+UBE2K complex activates DTX1 [SIGNOR; PMID 34199813]
UBB+UBE2L3 complex activates DTX1 [SIGNOR; PMID 34199813]
UBB+UBE2L5 complex activates DTX1 [SIGNOR; PMID 34199813]
UBB+UBE2L6 complex activates DTX1 [SIGNOR; PMID 34199813]
UBB+UBE2M complex activates DTX1 [SIGNOR; PMID 34199813]
UBB+UBE2N complex activates DTX1 [SIGNOR; PMID 34199813]
UBB+UBE2NL complex activates DTX1 [SIGNOR; PMID 34199813]
UBB+UBE2Q1 complex activates DTX1 [SIGNOR; PMID 34199813]
UBB+UBE2Q2 complex activates DTX1 [SIGNOR; PMID 34199813]
UBB+UBE2R2 complex activates DTX1 [SIGNOR; PMID 34199813]
UBB+UBE2S complex activates DTX1 [SIGNOR; PMID 34199813]
UBB+UBE2T complex activates DTX1 [SIGNOR; PMID 34199813]
UBB+UBE2U complex activates DTX1 [SIGNOR; PMID 34199813]
UBB+UBE2V1 complex activates DTX1 [SIGNOR; PMID 34199813]
UBB+UBE2V2 complex activates DTX1 [SIGNOR; PMID 34199813]
UBB+UBE2W complex activates DTX1 [SIGNOR; PMID 34199813]
UBB+UBE2Z complex activates DTX1 [SIGNOR; PMID 34199813]
UBC+UBE2A complex activates DTX1 [SIGNOR; PMID 34199813]
UBC+UBE2B complex activates DTX1 [SIGNOR; PMID 34199813]
UBC+UBE2C complex activates DTX1 [SIGNOR; PMID 34199813]
UBC+UBE2D1 complex activates DTX1 [SIGNOR; PMID 34199813]
UBC+UBE2D2 complex activates DTX1 [SIGNOR; PMID 34199813]
UBC+UBE2D3 complex activates DTX1 [SIGNOR; PMID 34199813]
UBC+UBE2D4 complex activates DTX1 [SIGNOR; PMID 34199813]
UBC+UBE2E1 complex activates DTX1 [SIGNOR; PMID 34199813]
UBC+UBE2E2 complex activates DTX1 [SIGNOR; PMID 34199813]
UBC+UBE2E3 complex activates DTX1 [SIGNOR; PMID 34199813]
UBC+UBE2G1 complex activates DTX1 [SIGNOR; PMID 34199813]
UBC+UBE2G2 complex activates DTX1 [SIGNOR; PMID 34199813]
UBC+UBE2H complex activates DTX1 [SIGNOR; PMID 34199813]
UBC+UBE2I complex activates DTX1 [SIGNOR; PMID 34199813]
UBC+UBE2J1 complex activates DTX1 [SIGNOR; PMID 34199813]
UBC+UBE2J2 complex activates DTX1 [SIGNOR; PMID 34199813]
UBC+UBE2K complex activates DTX1 [SIGNOR; PMID 34199813]
UBC+UBE2L3 complex activates DTX1 [SIGNOR; PMID 34199813]
UBC+UBE2L5 complex activates DTX1 [SIGNOR; PMID 34199813]
UBC+UBE2L6 complex activates DTX1 [SIGNOR; PMID 34199813]
UBC+UBE2M complex activates DTX1 [SIGNOR; PMID 34199813]
UBC+UBE2N complex activates DTX1 [SIGNOR; PMID 34199813]
UBC+UBE2NL complex activates DTX1 [SIGNOR; PMID 34199813]
UBC+UBE2Q1 complex activates DTX1 [SIGNOR; PMID 34199813]
UBC+UBE2Q2 complex activates DTX1 [SIGNOR; PMID 34199813]
UBC+UBE2R2 complex activates DTX1 [SIGNOR; PMID 34199813]
UBC+UBE2S complex activates DTX1 [SIGNOR; PMID 34199813]
UBC+UBE2T complex activates DTX1 [SIGNOR; PMID 34199813]
UBC+UBE2U complex activates DTX1 [SIGNOR; PMID 34199813]
UBC+UBE2V1 complex activates DTX1 [SIGNOR; PMID 34199813]
UBC+UBE2V2 complex activates DTX1 [SIGNOR; PMID 34199813]
UBC+UBE2W complex activates DTX1 [SIGNOR; PMID 34199813]
UBC+UBE2Z complex activates DTX1 [SIGNOR; PMID 34199813]
Signalling regulators without a cited paper, each activates DTX1: ADAM10, NEK4, NOTCH3, NOTCH4 [Wang]
HES1 (Transcription factor HES-1) represses transcription of DTX1 [ExTRI, Pavlidis2021, SIGNOR; PMID 16990763, 20161710, 20208568]
NOTCH1 (Neurogenic locus notch homolog protein 1) induces transcription of DTX1 [TFactS; PMID 10933396, 15356142, 9881968]
RBPJ (Recombining binding protein suppressor of hairless) induces transcription of DTX1 [ReMap, TFactS, DoRothEA confidence D; PMID 10933396, 15356142, 9881968]
IKZF1 (DNA-binding protein Ikaros) induces transcription of DTX1 [ExTRI, GEREDB, NTNU.Curated; PMID 18941217]
STAT6 (Signal transducer and activator of transcription 6) regulates transcription of DTX1 [PAZAR; PMID 21828071]
Small molecules without a cited paper, each acts on DTX1: 135565923, 49803313, 71731823 [CancerDrugsDB]
Binding partners, no direction known: CRK [DOMINO, SPIKE; PMID 17474147]; DTX1 [HINT, HPRD, NetPath; PMID 12670957, 29440432, 32948590, 11564735]; SMAD4 [Cui2007, Wang]; TRAF2 [Cui2007, Wang]

Intercellular roles and location: intracellular, transmembrane
SIGNOR pathways: NOTCH Signaling
NetPath pathways: Notch; T Cell Receptor (TCR)
SignaLink pathways: Notch